# Methanol
KEGG compound C00132
Also called: Methyl alcohol; CH3OH

Properties
Formula: CH4O
Exact mass: 32.0262
Mol weight: 32.04

Reactions
Methanol + Hydrogen peroxide <=> Formaldehyde + 2 H2O (R00602, EC 1.11.1.21, 1.11.1.6)
Methanol + NAD+ <=> Formaldehyde + NADH + H+ (R00605, EC 1.1.1.244)
Methanol + Oxygen <=> Formaldehyde + Hydrogen peroxide (R00608, EC 1.1.3.13)
2 Formaldehyde + H2O <=> Formate + Methanol (R00614, EC 1.2.98.1)
Methane + Oxygen + NADH + H+ <=> Methanol + NAD+ + H2O (R01142, EC 1.14.13.25)
Methane + Oxygen + NADPH + H+ <=> Methanol + NADP+ + H2O (R01143, EC 1.14.13.25)
Oxaloacetate 4-methyl ester + H2O <=> Oxaloacetate + Methanol (R01144, EC 3.1.1.44)
Monomethyl sulfate + H2O <=> Methanol + Sulfate (R01145, EC 3.1.6.16)
Methanol + 2 Ferricytochrome cL <=> Formaldehyde + 2 Ferrocytochrome cL + 2 H+ (R01146, EC 1.1.2.10, 1.1.2.7)
Pectin + n H2O <=> n Methanol + Pectate (R02362, EC 3.1.1.11)
Protein glutamate methyl ester + H2O <=> Protein glutamate + Methanol (R02624, EC 3.1.1.61)
Gallate + Methanol <=> 3-O-Methylgallate + H2O (R03551)
3-O-Methylgallate + Oxygen <=> 2-Pyrone-4,6-dicarboxylate + Methanol (R04280, EC 1.13.11.8, 1.13.11.-)
Methanol + Co(I) corrinoid protein <=> Methyl-Co(III) corrinoid protein + H2O (R04384, EC 2.1.1.90)
trans-Cinnamoyl beta-D-glucoside + Methanol <=> Methyl cinnamate + D-Glucose (R04409, EC 2.3.1.152)
Juvenile hormone II + H2O <=> Juvenile hormone II acid + Methanol (R04608, EC 3.1.1.59)
Polyneuridine aldehyde + H2O <=> 16-Epivellosimine + CO2 + Methanol (R05825, EC 3.1.1.78)
Pectin + n H2O <=> n Methanol + Pectic acid (R06250, EC 3.1.1.11)
Rhodomycin D + H2O <=> 10-Carboxy-13-deoxycarminomycin + Methanol (R06685)
Ecgonine methyl ester + H2O <=> Ecgonine + Methanol (R06729, EC 3.1.1.-)
Juvenile hormone III + H2O <=> Juvenile hormone III acid + Methanol (R08149, EC 3.1.1.59)
(10S)-Juvenile hormone III diol + H2O <=> (10S)-Juvenile hormone III acid diol + Methanol (R08150, EC 3.1.1.59)
Pheophorbide a + H2O <=> Pyropheophorbide a + Methanol + CO2 (R08974, EC 3.1.1.82)
Pheophorbide a + H2O <=> C-13(2)-Carboxypyropheophorbide a + Methanol (R08975, EC 3.1.1.82)
Chlorophyllide + H2O <=> 8-Ethyl-12-methyl-3-vinylbacteriochlorophyllide d + Methanol + CO2 (R09061, EC 3.1.1.100)
Methanol + Coenzyme M <=> 2-(Methylthio)ethanesulfonate + H2O (R09098, EC 2.1.1.246, 2.1.1.90)
4-Carboxy-2-hydroxy-6-methoxy-6-oxohexa-2,4-dienoate + H2O <=> (1E)-4-Oxobut-1-ene-1,2,4-tricarboxylate + Methanol (R09273)
4-Carboxy-2-hydroxy-6-methoxy-6-oxohexa-2,4-dienoate <=> 2-Pyrone-4,6-dicarboxylate + Methanol (R09274)
epsilon-Rhodomycin T + H2O <=> 15-Demethoxy-epsilon-rhodomycin + Methanol (R09337, EC 3.1.1.95)
Methane + Hydroquinone + Oxygen <=> Methanol + Quinone + H2O (R09518, EC 1.14.18.3)
Methanol + N,N-Dimethyl-4-nitrosoaniline <=> Formaldehyde + 4-(Hydroxylamino)-N,N-dimethylaniline (R09553, EC 1.1.99.37)
Pimeloyl-[acyl-carrier protein] methyl ester + H2O <=> Pimeloyl-[acyl-carrier protein] + Methanol (R09725, EC 3.1.1.85)
Protein C-terminal S-farnesyl-L-cysteine + Methanol <=> Protein C-terminal S-farnesyl-L-cysteine methyl ester + H2O (R09846, EC 3.1.1.-)
O-Methylsterigmatocystin + 2 [Reduced NADPH---hemoprotein reductase] + 2 Oxygen <=> Aflatoxin B1 + 2 [Oxidized NADPH---hemoprotein reductase] + H2O + Methanol + CO2 (R10319, EC 1.14.14.117, 1.14.13.175)
Dihydro-O-methylsterigmatocystin + 2 [Reduced NADPH---hemoprotein reductase] + 2 Oxygen <=> Aflatoxin B2 + 2 [Oxidized NADPH---hemoprotein reductase] + H2O + Methanol + CO2 (R10320, EC 1.14.14.117, 1.14.13.175)
Aclacinomycin T + H2O <=> 15-Demethylaclacinomycin T + Methanol (R10545, EC 3.1.1.95)
Anthraniloyl-CoA + Methanol <=> CoA + O-Methyl anthranilate (R10681, EC 2.3.1.232)
Methyl acetate + H2O <=> Acetate + Methanol (R10705, EC 3.1.1.114)
Juvenile hormone I + H2O <=> Juvenile hormone I acid + Methanol (R10983, EC 3.1.1.59)
Peptide diphthine methyl ester + H2O <=> Peptide diphthine + Methanol (R11166, EC 3.1.1.97)
2,4-Dinitroanisole + H2O <=> Methanol + 2,4-Dinitrophenol (R11189, EC 3.3.2.14)
Carbendazim + H2O <=> 2-Aminobenzimidazole + CO2 + Methanol (R13238, EC 3.1.1.122)
Carbendazim + H2O <=> N-(1H-1,3-Benzodiazol-2-yl)carbamate + Methanol (R13239, EC 3.1.1.122)
17-Dehydropreakuammicine + H2O <=> Norfluorocurarine + Methanol + CO2 (R13330, EC 3.1.1.123)
2 para-Substituted 2,6-dimethoxyphenol + Oxygen <=> 2 meta-Substituted 3-methoxy-1,2-benzoquinone + 2 Methanol (R13521, EC 1.14.18.13)

Pathways
Butanoate metabolism (map00650)
Methane metabolism (map00680)
Metabolic pathways (map01100)
Microbial metabolism in diverse environments (map01120)
Carbon metabolism (map01200)
Degradation of aromatic compounds (map01220)

Modules
Methane oxidation, methanotroph, methane => formaldehyde (M00174)
Methanogenesis, methanol => methane (M00356)

Comment
Same as: D02309

Cross-references
CAS: 67-56-1
PubChem: 3432
PDB-CCD: MOH[PDBj]
NIKKAJI: J2.364G
